# Terpendole I
KEGG compound C20543

Properties
  Formula: C27H35NO5
  Exact mass: 453.2515
  Mol weight: 453.57

Reactions
  13-Desoxyterpendole I + NADPH + H+ + Oxygen <=> Terpendole I + NADP+ + H2O (R10366, EC 1.14.13.-)
  Terpendole I + 2 Dimethylallyl diphosphate <=> 20,21-Diprenylterpendole I + 2 Diphosphate (R10369)
  12-Demethyl-11,12-dehydropaspaline + 3 Oxygen + 3 NADPH + 3 H+ <=> Terpendole I + 3 NADP+ + 3 H2O (R10379, EC 1.14.13.-)
  Terpendole I + Dimethylallyl diphosphate <=> Terpendole J + Diphosphate (R10380, EC 2.5.1.-)

Pathways
  Indole diterpene alkaloid biosynthesis (map00403)
  Biosynthesis of secondary metabolites (map01110)

Cross-references
  PubChem: 172232284
  ChEBI: 144412
